Organism: Drosophila melanogaster
Source: DroID transcription factor to gene interactions

Targets from REDfly-18-JAN-11 (9):
SrpRalpha Spase25 SrpRbeta Srp68 Sar1 Sec13 Sec61beta Sec23 zetaCOP

Transcription factor: CrebA (Cyclic-AMP response element binding protein A)
